Operon: pspG
Organism: Escherichia coli K-12 MG1655
Source: RegulonDB 14.5
Location: 4262840-4263249, forward strand
Promoter sequences: the transcription start is the capital letter

Genes in order:
1. pspG (b4050): phage shock protein G
2. pspH (b4758): small regulatory RNA PspH

Transcription units:
- pspG, pspH, from promoter pspGp (sigma54), start -24 from pspG, sequence gggcgttttgctgttaaatcaatagattatttttggcatgattcttgtaatgccagcaagAgatttcatatttgggagagc; activated by IHF, PspF. Weak evidence, PMID 15485810, 28644990.
